MNXR132282: non-specific serine/threonine protein kinase

Reaction: Gly-Arg-Pro-Arg-Thr-Ser-Ser-Phe-Ala-Glu-Gly (MNXM167844) + ATP (MNXM3) = Gly-Arg-Pro-Arg-Thr-Ser-Ser-phosphate-Phe-Ala-Glu-Gly (MNXM167846) + ADP (MNXM40333)
Not balanced or not checked.
Compounds:
- Gly-Arg-Pro-Arg-Thr-Ser-Ser-Phe-Ala-Glu-Gly (MNXM167844; sabiorkM:29276), C48H77N17O17, charge 0, SMILES C[C@H](N=C(O)[C@H](CC1=CC=CC=C1)N=C(O)[C@H](CO)N=C(O)[C@H](CO)N=C(O)[C@@H](N=C(O)[C@H](CCCNC(=N)N)N=C(O)[C@@H]1CCCN1C(=O)[C@H](CCCNC(=N)N)N=C(O)CN)[C@@H](C)O)C(O)=N[C@@H](CCC(=O)O)C(O)=NCC(=O)O
- ATP (MNXM3; chebi:30616), C10H12N5O13P3, charge -4, SMILES NC1=NC=NC2=C1N=CN2[C@@H]1O[C@H](COP(=O)([O-])OP(=O)([O-])OP(=O)([O-])[O-])[C@@H](O)[C@H]1O
- Gly-Arg-Pro-Arg-Thr-Ser-Ser-phosphate-Phe-Ala-Glu-Gly (MNXM167846; sabiorkM:29275)
- ADP (MNXM40333; chebi:456216), C10H12N5O10P2, charge -3, SMILES NC1=NC=NC2=C1N=CN2[C@@H]1O[C@H](COP(=O)([O-])OP(=O)([O-])[O-])[C@@H](O)[C@H]1O
EC numbers: 2.7.11.1 (non-specific serine/threonine protein kinase)

The same reaction in each source database:
- SABIO-RK 13731: ATP + Gly-Arg-Pro-Arg-Thr-Ser-Ser-Phe-Ala-Glu-Gly = ADP + Gly-Arg-Pro-Arg-Thr-Ser-Ser-phosphate-Phe-Ala-Glu-Gly
